YMR099C (SGD:S000004705)
GO-CAM causal activity model. Organism: Saccharomyces cerevisiae S288C.

Annotated activities:
- YMR099C has glucose-6-phosphate 1-epimerase activity [direct assay: PMID 16857670]
- YMR099C acts in carbohydrate metabolic process [curator inference: PMID 16857670]
Other statements:
- YMR099C (located in cytoplasm) [high throughput direct assay: PMID 14562095]
- YMR099C (located in nucleus) [high throughput direct assay: PMID 14562095]